Pathway: ADP-L-glycero-beta-D-manno-heptose biosynthesis
Organism: Helicobacter pylori (strain P12)

Class: Nucleotide-sugar biosynthesis

Sub-pathway: ADP-L-glycero-beta-D-manno-heptose from D-glycero-beta-D-manno-heptose 7-phosphate
Step 1 of 4: Bifunctional protein HldE, gene hldE (HPP12_0858), UniProt B6JM82, EC 2.7.1.167, 2.7.7.70
  D-glycero-beta-D-manno-heptose 7-phosphate + ATP = D-glycero-beta-D-manno-heptose 1,7-bisphosphate + ADP + H(+) [RHEA:27473]
  D-glycero-beta-D-manno-heptose 1-phosphate + ATP + H(+) = ADP-D-glycero-beta-D-manno-heptose + diphosphate [RHEA:27465]
  Evidence for the pathway: by sequence model
Step 3 of 4: Bifunctional protein HldE, gene hldE (HPP12_0858), UniProt B6JM82, EC 2.7.1.167, 2.7.7.70
  D-glycero-beta-D-manno-heptose 7-phosphate + ATP = D-glycero-beta-D-manno-heptose 1,7-bisphosphate + ADP + H(+) [RHEA:27473]
  D-glycero-beta-D-manno-heptose 1-phosphate + ATP + H(+) = ADP-D-glycero-beta-D-manno-heptose + diphosphate [RHEA:27465]
  Function: Catalyzes the phosphorylation of D-glycero-D-manno-heptose 7-phosphate at the C-1 position to selectively form D-glycero-beta-D-manno-heptose-1,7-bisphosphate.
  Function: Catalyzes the ADP transfer from ATP to D-glycero-beta-D-manno-heptose 1-phosphate, yielding ADP-D-glycero-beta-D-manno-heptose.
  Evidence for the pathway: by sequence model
